Pfkl: innate immunity interactions
Curated in InnateDB. Organism: Mus musculus.

- Complex of 291 interactors (physical association; G3bp1 rna, Mug1 rna, Sepsecs rna, Kif24 rna, Rtn3 rna, Tmem210 rna, Bpifb5 rna, Bcas1 rna, Mamld1 rna, 4933411K16Rik rna, Mfge8 rna, Tead3 rna, Cope rna, P4htm rna, Dnttip1 rna, Rab11fip2 rna, Dnajc10 rna, Src rna, Fbxo28 rna, Fstl4 rna, Mrpl15 rna, Zc3h10 rna, Mob3b rna, Mt4 rna, Bdkrb1 rna, Hmox1 rna, 6030452D12Rik rna, Ubr3 rna, Ikbke rna, Ctnna1 rna, Dcaf7 rna, Kndc1 rna, Camk1g rna, Dcaf5 rna, Hira rna, Ranbp2 rna, Kpnb1 rna, Mink1 rna, BC025446 rna, 1700019G17Rik rna, Ddx17 rna, Taar9 rna, Pgf rna, Mapk8ip2 rna, Rps2 rna, Slc25a4 rna, Chid1 rna, Slc25a1 rna, Pycrl rna, Tmprss3 rna, Gm6460 rna, Draxin rna, Tnxb rna, Fus rna, Rangap1 rna, Stk17b rna, Gtpbp6 rna, Fgfr4 rna, Miox rna, 2310061C15Rik rna, Tnrc6c rna, Nlrc5 rna, Epn1 rna, Dlst rna, Neu1 rna, Asb13 rna, Rere rna, Luc7l2 rna, Srsf1 rna, Ccnc rna, Ebf4 rna, Chd4 rna, Mknk2 rna, Hadh rna, Scarf2 rna, 2310036O22Rik rna, Acsf2 rna, Cxcr4 rna, Ddi2 rna, Mtch2 rna, Zfp692 rna, Ifngr2 rna, March6 rna, Rundc3a rna, Snhg3 rna, Kpna2 rna, Sox15 rna, BC005537 rna, Hdac10 rna, Pcsk7 rna, Npm3 rna, Pfkl rna, Gabarap rna, Serpina10 rna, Ddx51 rna, Sdk2 rna, Csnk1g2 rna, Pi4ka rna, Rnf115 rna, Sumo3 rna, Gnpat rna, Masp2 rna, Tbrg4 rna, Vamp2 rna, Sdf2l1 rna, Alg9 rna, Cth rna, Parvg rna, Tssk5 rna, Sh3rf1 rna, Zranb2 rna, Sec24c rna, Recql5 rna, Psmd6 rna, Parl rna, Rsl24d1 rna, Rnf5 rna, Mdn1 rna, Rab4b rna, Rexo1 rna, Thumpd3 rna, Atp13a2 rna, Pou2af1 rna, Timm23 rna, Chd3 rna, Tmbim6 rna, Ifrd2 rna, Srsf5 rna, Gnas rna, Smg5 rna, Hnrnpab rna, Mal rna, Pex19 rna, Srpr rna, Rnf4 rna, Olfr1163 rna, Traf2 rna, Bap1 rna, Aspa rna, Shisa5 rna, Acaca rna, Ddx50 rna, Olfr684 rna, Rbx1 rna, Coq6 rna, Dtnb rna, Eif4g1 rna, Morc2a rna, Opn5 rna, Anapc2 rna, Lrrc33 rna, Rabggtb rna, Pdia6 rna, Tcf3 rna, Glt8d1 rna, Wdr61 rna, Inhbb rna, Adnp2 rna, Ilf3 rna, Ubp1 rna, Ranbp3 rna, R3hdm1 rna, Mcm7 rna, Xrn2 rna, Hiat1 rna, Mcm4 rna, Pa2g4 rna, P2rx4 rna, Dand5 rna, Slc29a1 rna, Elovl1 rna, Ccna2 rna, Rbm38 rna, Dtymk rna, Appbp2 rna, ORF61 rna, Mef2d rna, Mkrn1 rna, Tkt rna, Ddx49 rna, Dgkz rna, Amy1 rna, Nat10 rna, Ankzf1 rna, Cabin1 rna, Ptp4a2 rna, Lactb2 rna, Pml rna, Imp3 rna, Polr2d rna, Bst2 rna, Emd rna, 2010204K13Rik rna, D4Wsu53e rna, Lrrc71 rna, Rcl1 rna, Arhgap23 rna, Ahcy rna, Bhlhe40 rna, Cyb5r1 rna, Bag3 rna, Ivns1abp rna, Lphn1 rna, Ak2 rna, Spcs3 rna, Tug1 rna, Nedd8 rna, B4galt1 rna, Pitpnm2 rna, 2410001C21Rik rna, Actc1 rna, Rasal1 rna, Rnf123 rna, TDPOZ1 rna, 1300001I01Rik rna, Xrcc6bp1 rna, Rer1 rna, Cyb5b rna, Pcnp rna, Stmn1 rna, Nup62 rna, Gna11 rna, Ncapd2 rna, Dpp7 rna, Vipas39 rna, Arfgap1 rna, Cd72 rna, Mll2 rna, Klhdc2 rna, Mll3 rna, Rmnd1 rna, 2810008D09Rik rna, Wdr77 rna, Slc35c2 rna, Tlk2 rna, Pdcd6 rna, Irf3 rna, Rgl2 rna, Rrnad1 rna, Clk1 rna, BC005624 rna, Zcchc17 rna, Fermt3 rna, Dync1li1 rna, Ing4 rna, Ace rna, Mettl22 rna, Tef rna, Dnaja3 rna, Pafah1b3 rna, Pdcd11 rna, Atp2a1 rna, Sall1 rna, Ctsa rna, Atg4d rna, Rbm6 rna, Slc25a12 rna, Psmb7 rna, Dctn2 rna, Ino80 rna, Chtop rna, Fbxl3 rna, Bmi1 rna, Csnk1d rna, Arl1 rna, Clcn4-2 rna, Tuba3a rna, Oxct1 rna, Trim25 rna, Tbc1d23 rna, Pnp rna, Mbtd1 rna, Trim11 rna, Akt3 rna, Kif1c rna, Prpsap1 rna, Smap2 rna, Larp1 rna, Olfr456 rna, Supt4h1 rna, Spata2 rna, Uhrf1bp1l rna, Sae1 rna). rna immunoprecipitation, B cell, spleen, PMID 23553835
- Complex of 3 interactors (physical association; Pfkl dna). chromatin immunoprecipitation assay, hepatoma cell line, PMID 14521963